Aerobic respiration - electron donor II in an organism that the file does not name
Subsystem of OptFlux repository model iAK692, a genome-scale metabolic model of an organism that the file does not name. It holds 2 reactions and 6 genes.

1. SP0544, EC 1.9.3.1
   O2 + 4 reduced cytochrome c -> 4 H+ + 4 oxidized cytochrome c  (cytosol)
   Genes: SPLC1_S490220 or SPLC1_S490230 or SPLC1_S490240

2. SP0545, EC 1.10.3.-
   2 oxidized cytochrome c + ubiquinol-8 <-> 2 reduced cytochrome c + ubiquinone-8  (cytosol)
   Genes: SPLC1_S171250 or SPLC1_S171260 or SPLC1_S171270

Genes: SPLC1_S490220, SPLC1_S490230, SPLC1_S490240, SPLC1_S171250, SPLC1_S171260, SPLC1_S171270